Heterotrimeric G protein complex (GNAS-L, GNB2, GNG8)
Homo sapiens, CORUM

GNAS is alternatively spliced, the variant in this complex is GNAS-L.

Synonyms: GNAS-L-GNB2-GNG8 complex; G protein alpha-beta-gamma trimer; G-protein alpha(s)-L-beta2-gamma8 complex
Functions: heterotrimeric G-protein complex; signal transduction; regulation of G protein-coupled receptor signaling pathway
Cell line: Sf9 cells
Purification: coimmunoprecipitation
Reference: PMID 25733868

Subunits (3):
- GNAS (GNAS complex locus): Guanine nucleotide-binding protein G(s) subunit alpha isoforms short
- GNB2 (G protein subunit beta 2): Guanine nucleotide-binding protein G(I)/G(S)/G(T) subunit beta-2
- GNG8 (G protein subunit gamma 8): Guanine nucleotide-binding protein G(I)/G(S)/G(O) subunit gamma-8
